Iron
Xenopus laevis, Comparative Toxicogenomics Database, MeSH D007501

Iron results in increased activity of protein:
- HSF1 (PMID 9551088)
